# (Glc)2 (Neu5Ac)2
KEGG glycan G06131

Properties
  Mass: 924.8
  Composition: (Glc)2 (Neu5Ac)2

Cross-references
  CCSD
  GlyTouCan: G49369UK
  JCGGDB: JCGG-STR012202
